Gjd4 (MGI:MGI:2444990)
GO-CAM causal activity model. Organism: Mus musculus.

Annotated activities:
- Gjd4 acts causally upstream of or within regulation of satellite cell activation involved in skeletal muscle regeneration [mutant phenotype: PMID 21272575]
Other statements:
- Gjd4 (located in plasma membrane) [direct assay: PMID 15466892]